One subsystem of Richards2016 - Genome-scale metabolic reconstruction of Methanococcus maripaludis (iMR539) (BioModels BIOMD0000001099), a genome-scale metabolic model of Methanococcus maripaludis: 1 reaction and 6 genes.

1. Pyruvate Oxidoreductase, EC 1.2.7.1
   H+ + CO2 + Acetyl-CoA + Reducedferredoxin <-> CoA + Oxidizedferredoxin + Pyruvate  (cytosol)
   Genes: MMP1504 and MMP1502 and MMP1505 and MMP1507 and MMP1503 and MMP1506

Subsystem: Pyruvate:Ferredoxin Oxidoreductase